ATRIP
Type: protein
Organism: Homo sapiens
Identifier: Q8WXE1
Protein name: ATR-interacting protein

Curated causal relations that act on it:
NEK1 (Serine/threonine-protein kinase Nek1) up-regulates the activity of ATRIP by binding.
  Evidence (PMID 28426283): It was reported that NEK1 associates with ATR/ATRIP and primes it for activation in response to a variety of genotoxic agents

RPA2 (Replication protein A 32 kDa subunit) up-regulates ATRIP by binding.
  Evidence (PMID 20068082; Homo sapiens): Ssdna lesions are then coated by replication protein a (rpa), recruiting atr/atrip (atr-interacting protein) complexes via recognition and association of rpa-ssdna by atrip.

TOPBP1 (DNA topoisomerase 2-binding protein 1) up-regulates ATRIP by binding.
  Evidence (PMID 20068082; Homo sapiens): Topbp1 directly activates atr/atrip and promotes atr-mediated chk1 phosphorylation.

ATR (Serine/threonine-protein kinase ATR) up-regulates ATRIP by phosphorylation at Ser68 (EELDTLAsQALSQCP), Ser72 (TLASQALsQCPAAAR).
  Evidence (PMID 15451423; Homo sapiens): When dna is damaged, the atr-atrip complex is recruited to chromatin and is activated to transduce the checkpoint signal, but the precise kinase activation mechanism remains unknown. Here, we show that atrip is phosphorylated in an atr-dependent manner after genotoxic stimuli. The serine 68 and 72 residues are important for the phosphorylation in vivo and are required exclusively for direct modification by atr in vitro.

CDK2 (Cyclin-dependent kinase 2) up-regulates ATRIP by phosphorylation at Ser224 (APSVSHVsPRKNPSV).
  Evidence (PMID 17638878; Homo sapiens): Atrip is a cdk2 substrate, and cdk2-dependent phosphorylation of s224 regulates the ability of atr-atrip to promote cell cycle arrest in response to dna damage./ One possibility is s224 phosphorylation creates a binding site for another protein involved in the g2-m checkpoint response

CDK2 (Cyclin-dependent kinase 2) acts, with unknown effect, on ATRIP by phosphorylation at Ser239 (VIKPEACsPQFGKTS).
  Evidence (PMID 17638878; Homo sapiens): Two novel phosphorylation sites on atrip were identified, s224 and s239